SIGLEC15: pathway-derived functional interactions
Reactome functional interaction network. Organism: Homo sapiens.

- SIGLEC15 is functionally linked, without direction, to [same complex, shared input] TYROBP.